Reaction catalysed:
- 4-hydroxybutanoate + NAD(+) = succinate semialdehyde + NADH + H(+)
Rhea reactions: 4-hydroxybutanoate + NAD(+) = succinate semialdehyde + NADH + H(+) (RHEA:23948)
Cofactors recorded on its proteins: Fe(2+) (1), Cu(2+) (1), Fe cation (1)

Swiss-Prot proteins (3 in 3 organisms):
- Clostridium kluyveri (strain ATCC 8527 / DSM 555 / NBRC 12016 / NCIMB 10680 / K1): 4hbD (P38945)
- Cupriavidus necator (Alcaligenes eutrophus) (Ralstonia eutropha): gbd (Q59104)
- Escherichia coli (strain K12): yihU (P0A9V8)

This is EC 1.1.1.61, 4-hydroxybutyrate dehydrogenase.
Class: Oxidoreductases (EC 1.-.-.-) > Acting on the CH-OH group of donors (EC 1.1.-.-) > With NAD(+) or NADP(+) as acceptor (EC 1.1.1.-)
